Relations of Homo sapiens RUSF1 in Comparative Toxicogenomics Database, through Pathway Commons

RUSF1 is affected by Arsenic [PMID 25304211]; Arsenic Trioxide [PMID 15761015]; N(alpha)-methyl-L-tryptophan [PMID 31054353]; acrylamide [PMID 32763439]; aflatoxin B1 [PMID 22100608]; all-trans-retinoic acid [PMID 23724009]; benzo[a]pyrene [PMID 20106945, 27901495]; bisphenol A [PMID 33376534]; cobalt dichloride [PMID 19376846]; copper(II) sulfate [PMID 19549813]; doxorubicin [PMID 29803840]; gallic acid [PMID 34408198]; menadione [PMID 20044591]; methotrexate [PMID 17400583]; quercetin [PMID 21632981]; silicon dioxide [PMID 34973136]; sodium arsenite [PMID 25879800]; thapsigargin [PMID 22378314]; tunicamycin [PMID 22378314, 29453283]; urethane [PMID 28818685]; valproic acid [PMID 29154799].